Regulon: YwzG regulon
Organism: Streptococcus mitis B6
Source: RegPrecise 3
Regulator type: Transcription factor
Regulation mode: repressor
Size: 3 genes in 1 operons
Method: comparative genomics reconstruction; positions are relative to the first gene's start codon
Biological process: Transport
Regulator family: PadR
Regulator locus tag: smi_1985
Regulog: YwzG - Streptococcaceae

Regulated operons:
- ywzG-lp_3217-lp_3218. Site: TATATAAAAATTTTACACA at -110 (score 6.5). Genes: ywzG (smi_1985): Predicted transcriptional regulator, PadR family; lp_3217 (smi_1986): Predicted integral membrane protein; lp_3218 (smi_1987): Conserved hypothetical protein.
